Caption: L1 retrotransposition pathway. The L1 retrotransposon is transcribed in the nucleus from an internal Pol II promoter and the resulting full-length RNA is exported to the cytoplasm. ORF1 and ORF2 are translated and subsequently form an RNP which may form a higher order structure. The resulting RNP is transported into the nucleus where retrotransposition takes place by TPRT. Steps are as follows: (1) transcription, (2) export to cytoplasm and translation, (3) RNP formation, (4) first strand cleavage, (5) cDNA synthesis, (6) second-strand cleavage, (7) second-strand cDNA synthesis, (8) repair, (9) ligation. Host factors involved are indicated in green (stimulatory) or red (inhibitory) at their putative site of action.
Paper: The take and give between retrotransposable elements and their hosts. Arthur Beauregard, et al. Annu Rev Genet. ;42:587-617. PMC2665727, Figure 4
Pathway figure: L1 retrotransposition pathway
